Regulon: YwrC regulon
Species: Bacillus subtilis subsp. subtilis str. 168
Database: RegPrecise 3
Biological process: Metal homeostasis
Regulator family: AsnC
Regulator locus tag: BSU36110
Regulog: YwrC - Bacillales
Regulator type: Transcription factor
Size: 3 genes in 1 operons
Method: comparative genomics reconstruction; positions are relative to the first gene's start codon

Regulated operons:
Operon ywrC-ywrB-ywrA
  Site: ATTCATTTCGAAA at -93 (score 5.5)
  ywrC (BSU36110): Transcriptional regulator, AsnC family
  ywrB (BSU36120): Chromate transporter family protein
  ywrA (BSU36130): Chromate transporter family protein
